Relations of Homo sapiens HAUS3 in Comparative Toxicogenomics Database, through Pathway Commons

HAUS3 is affected by 17beta-estradiol [PMID 22574217]; Arsenic [PMID 18414638]; Selenium [PMID 19244175]; Vitamin E [PMID 19244175]; aflatoxin B1 [PMID 20106945]; aldehyde [PMID 25014914]; benzo[a]pyrene diol epoxide I [PMID 19150397]; bisphenol A [PMID 31601247]; copper(II) sulfate [PMID 19549813]; cyclosporin A [PMID 19770486, 21632981, 25562108]; disodium selenite [PMID 18175754]; fulvestrant [PMID 31601247]; paracetamol [PMID 21420995, 33387578]; pentanal [PMID 26079696]; quercetin [PMID 21632981]; quinolin-8-ol [PMID 21632981]; urethane [PMID 28818685]; valproic acid [PMID 23179753, 27188386, 29154799].